# Kazinol A
KEGG compound C09760

[Properties]
Formula: C25H30O4
Exact mass: 394.2144
Mol weight: 394.50

[Classification]
Lipids > PK  Polyketides > PK12 Flavonoids > PK1202 Flavans, Flavanols and Leucoanthocyanidins
Phytochemical compounds > Flavonoids > Flavonoids > Flavans

[Cross-references]
CAS: 99624-28-9
PubChem: 11948
ChEBI: 6118
LIPIDMAPS: LMPK12020236
KNApSAcK: C00000975
J-GLOBAL: J866.426I
